MNXR184259: reaction in the MetaNetX namespace

Reaction: 3 H(+) (MNXM1) + 4 Reduced-ferredoxins (MNXM681091) + O2 (MNXM735438) + 2 3,5-dibromobenzene-1,2-diol (MNXM746116) = 4 Oxidized-ferredoxins (MNXM588581) + bromide (MNXM740736) + 3-bromo-5-(3,5-dibromo-2-hydroxyphenoxy)benzene-1,2-diol (MNXM818703) + 2 H2O (WATER)
Mass and charge balanced.
Compounds:
- H(+) (MNXM1; mnx:PROTON), H, charge 1, SMILES [H+]
- Reduced-ferredoxins (MNXM681091; seedM:cpd28082), Fe2S2*8, charge 5, SMILES [*][*][Fe+2]1([*][*])S[Fe+3]([*][*])([*][*])S1
- O2 (MNXM735438; chebi:15379), O2, charge 0, SMILES O=O
- 3,5-dibromobenzene-1,2-diol (MNXM746116; chebi:140214), C6H4Br2O2, charge 0, SMILES OC1=C(O)C(Br)=CC(Br)=C1
- Oxidized-ferredoxins (MNXM588581; seedM:cpd27757), Fe2S2*8, charge 6, SMILES [*][*][Fe+3]1([*][*])S[Fe+3]([*][*])([*][*])S1
- bromide (MNXM740736; chebi:15858), Br, charge -1, SMILES [Br-]
- 3-bromo-5-(3,5-dibromo-2-hydroxyphenoxy)benzene-1,2-diol (MNXM818703; metacycM:CPD-20598), C12H7Br3O4, charge 0, SMILES OC1=CC(OC2=CC(Br)=CC(Br)=C2O)=CC(Br)=C1O
- H2O (WATER; mnx:WATER), H2O, charge 0, SMILES [H]O[H]

The same reaction in each source database:
- ModelSEED rxn41808: O2 + 2 H+ + 4 Reduced-ferredoxins + 2 3,5-dibromobenzene-1,2-diol = 2 H2O + HBr + 4 Oxidized-ferredoxins + 3-bromo-5-(3,5-dibromo-2-hydroxyphenoxy)benzene-1,2-diol
